Pathway figure: Deubiquitinases functioning in asthma pathology
Paper: The Role of Ubiquitin-Proteasome System (UPS) in Asthma Pathology. Shuzhou Deng, et al. J Asthma Allergy. 2025;18(NA). PMC11881607, F3
Automatic matches of the figure's words to Homo sapiens gene names (unchecked): USP10, USP38, USP25, USP4, JUNB, BARD1, TNF, NLRP3, GATA3, TRAF3, BRCC3, HDAC2, USP21, CYLD, OTUB1

Caption: Deubiquitinases functioning in asthma pathology. The deubiquitinating enzyme Ubiquitin specific protease 10 (USP10) can inhibit the degradation of T-bet by removing the ubiquitin residues connected to T-bet, thereby promoting the proliferation and differentiation of T helper 1 (Th1) cells, and ultimately promoting the development of airway inflammation. Similarly, Ubiquitin specific protease 38 (USP38) promotes T helper 2 (Th2) cell proliferation and differentiation by inhibiting JunB ubiquitination and degradation. Ubiquitin specific protease (USP4) can promote the development of airway inflammation by promoting the proliferation of Th2 and T helper 17 (Th17) cells and inhibiting the proliferation of Treg cells. Ubiquitin specific protease 25 (USP25) inhibits airway inflammation by promoting BRCA1 Associated RING Domain 1 (BARD1), which in turn inhibits the secretion of inflammatory factors Interleukin-13 (IL-13), Tumor Necrosis Factor (TNF-α), Interleukin-4 (IL-4) and Interleukin-8 (IL-8). Ubiquitin specific protease 21 (USP21) can inhibit the ubiquitination of GATA Binding Protein 3 (GATA3), thereby increasing the expression of GATA3, promoting the function of Treg, and ultimately inhibiting airway inflammation. A20, as a common deubiquitinating enzyme, can inhibit the expression of GATA3, thereby inhibiting the proliferation and differentiation of Th2 cells, and then inhibiting airway inflammation. Cylindromatosis (CYLD) can inhibit the ubiquitination and degradation of Nuclear Factor Kappa-light-chain-enhancer (NF-κB), thereby activating the NF-κB inflammatory pathway and promoting airway inflammation. OTU domain-containing ubiquitin aldehyde-binding protein 1 (OTUB1) promotes the formation of inflammasome by inhibiting the ubiquitination and degradation of Tumor necrosis factor Receptor-Associated Factors (TRAF3), which ultimately promotes airway inflammation. BRCA1/BRCA2-containing complex subunit 3 (BRCC3) inhibits the activation of NOD-like receptor thermal protein domain associated protein 3 (NLRP3) inflammasome by reducing the ubiquitination level of NLRP3, thereby reducing airway inflammation in asthma
